Pathway figure: Endothelium-dependent vasorelaxant effect of DCW via the PI3K/AKT/eNOS pathway
Paper: PI3K/AKT/eNOS Modulation
and Angiotensin II Suppression
by Dryopteris crassirhizoma Rhizome
Extract: Computational and Experimental Evidence. Jihoon Kim, et al. ACS Omega. 2025 Dec 23;11(1). PMC12809805, F7

Caption: Endothelium-dependent vasorelaxant effect of DCW via the PI3K/AKT/eNOS pathway. (A) Vasorelaxant effect of DCW on endothelium-intact (Endo+) aortic rings and corresponding isotonic tension traces. (B) Vasorelaxant effect and isotonic changes in endothelium-denuded (Endo−) aortic rings following DCW treatment. (C) Dose–response curves and isotonic traces showing the effect of PI3K inhibitors (LY294002 and Wortmannin) on DCW-induced vasorelaxation. (D) Effects of pretreatment with L-NAME (NOS inhibitor), ODQ (sGC inhibitor), MB (cGMP inhibitor), and indomethacin (COX inhibitor) on DCW-induced vasorelaxation. (E) Effects of AKT inhibition with MK-2206 (pan-AKT kinase inhibitor) attenuated DCW-induced vasorelaxation. (F) Western blot analysis of eNOS, p-AKT, AKT, and β-actin in aortic rings treated with DCW or amlodipine (AM), with densitometry presented as p-AKT/AKT and eNOS/β-actin (fold of control, CON). Panels A–E are shown as mean ± SEM (n = 4); Panel F (Western blot densitometry) is shown as mean ± SD (n = 3). *p < 0.05, **p < 0.01, ***p < 0.001 vs control. AM, amlodipine; DCW, Dryopteris crassirhizoma Rhizome water extract; L-NAME, L-NG-nitro arginine methyl ester; sGC, soluble guanylyl cyclase; ODQ, 1H-[1,2,4]­oxadiazole­[4,3-a]­quinoxalin-1-one; cGMP, cyclic guanosine monophosphate; MB, methylene blue; COX, cyclooxygenase; INDO, indomethacin; and PE, phenylephrine
